Pathway figure: Molecular mechanisms and signaling pathways of ferroptosis
Paper: Ferroptosis: process and function. Y Xie, et al. Cell Death Differ. 2016 Mar;23(3):369-379. PMC5072448, Figure 1
Automatic matches of the figure's words to Homo sapiens gene names (unchecked): SLC7A11, HSPB1, IREB2, FTL, FTH1, GPX4, VDAC2, VDAC3, ACSF2, CS, LPCAT3, FLT3, ACSL4, SLC3A2

Caption: Molecular mechanisms and signaling pathways of ferroptosis. (a) Core regulators of ferroptosis. (b–d) Roles of iron metabolism; (b), ROS metabolism (c), and the MAPK pathway (d) in ferroptosis
